Regulation of energy homeostasis by OTUD3 (Human)
GO-CAM causal activity model. Organism: Homo sapiens.

Steps, upstream to downstream:
1. protein-lysine-acetyltransferase activity, enabled by CREBBP [direct assay: PMID 24207024, PMID 28790157, PMID 30540930]
   input: CREBBP [PMID 35675826]
   occurs in: cytoplasm [PMID 35675826]
   part of: cellular response to nutrient levels [PMID 35675826]
   small-molecule activator (+): D-glucopyranose (located in extracellular region); fatty acid anion
   directly positively regulates (+) step 2 (CREBBP protein-lysine-acetyltransferase activity) [direct assay: PMID 35675826]

2. protein-lysine-acetyltransferase activity, enabled by CREBBP [direct assay: PMID 35675826]
   input: OTUD3 [PMID 35675826]
   occurs in: cytoplasm [PMID 35675826]
   part of: positive regulation of protein localization to nucleus (part of cellular response to nutrient levels) [PMID 35675826]
   directly positively regulates (+) step 3 (OTUD3 cysteine-type deubiquitinase activity) [direct assay: PMID 35675826]

3. cysteine-type deubiquitinase activity, enabled by OTUD3 [direct assay: PMID 35675826]
   input: PPARD [PMID 35675826]
   occurs in: nucleus [PMID 35675826]
   part of: protein K48-linked deubiquitination (part of protein stabilization (part of cellular response to nutrient levels)) [PMID 35675826]
   directly positively regulates (+) step 4 (PPARD DNA-binding transcription factor activity) [direct assay: PMID 35675826]

4. DNA-binding transcription factor activity, enabled by PPARD [direct assay: PMID 35675826]
   occurs in: nucleus [PMID 35675826]
   part of: regulation of transcription by RNA polymerase II (part of energy homeostasis (part of cellular response to nutrient levels)) [PMID 35675826]
Other statements:
- extracellular region

Gene products: CREBBP, OTUD3, PPARD